L-tryptophan biosynthesis in Cronobacter sakazakii (strain ATCC BAA-894) (Enterobacter sakazakii)

Class: Amino-acid biosynthesis

Sub-pathway: L-tryptophan from chorismate
Step 5 of 5: Tryptophan synthase alpha chain, gene trpA (ESA_01558), UniProt A7MMG7, EC 4.2.1.20
  (1S,2R)-1-C-(indol-3-yl)glycerol 3-phosphate + L-serine = D-glyceraldehyde 3-phosphate + L-tryptophan + H2O [RHEA:10532]
  Function: The alpha subunit is responsible for the aldol cleavage of indoleglycerol phosphate to indole and glyceraldehyde 3-phosphate.
  Evidence for the pathway: by sequence model
Step 5 of 5: Tryptophan synthase beta chain, gene trpB (ESA_01559), UniProt A7MMG1, EC 4.2.1.20
  (1S,2R)-1-C-(indol-3-yl)glycerol 3-phosphate + L-serine = D-glyceraldehyde 3-phosphate + L-tryptophan + H2O [RHEA:10532]
  Cofactors: pyridoxal 5'-phosphate
  Evidence for the pathway: by sequence model
